Relations between molecules in a Homo sapiens pathway from PathBank.
These relations were computed from reaction records, so a cited paper may support only one of the underlying steps.

CYP2B6 catalyses a step that precedes the step catalysed by CYP2D6, CYP3A4 [PMID 28478157, 31629065].
CYP2D6 catalyses a step that precedes the step catalysed by UGT1A8 [PMID 12920162, 15625333, 16595712, 21241245]; UGT2B7 [PMID 11186130, 12756209, 12920162, 15286053, 15611481, 15625333 and 3 more].
CYP3A4 catalyses a step that precedes the step catalysed by CYP2B6 [PMID 29698620]; CYP2D6 [PMID 24246759, 28478157, 31629065].
O-Desmethyltramadol is consumed under control of CYP2D6, UGT1A8, UGT2B7.
UDP-alpha-D-glucuronic acid is consumed under control of UGT1A8, UGT2B7.
Each of N-Desmethyltramadol, (R,R)-tramadol is consumed under control of CYP2B6, CYP2D6, CYP3A4.
O-Desmethyltramadol is used to produce N,O-Didesmethyltramadol, O-Desmethyltramadol glucuronide, UDP, formaldehyde.
UDP-alpha-D-glucuronic acid is used to produce O-Desmethyltramadol glucuronide, UDP.
N-Desmethyltramadol is used to produce N,N-Didesmethyltramadol, N,O-Didesmethyltramadol, formaldehyde.
Each of N,N-Didesmethyltramadol, N,O-Didesmethyltramadol is used to produce N,N,O-Tridesmethyltramadol.
(R,R)-tramadol is used to produce N-Desmethyltramadol, O-Desmethyltramadol, formaldehyde.
CYP2B6 controls production of N,N-Didesmethyltramadol, N-Desmethyltramadol, formaldehyde.
CYP2D6 controls production of N,O-Didesmethyltramadol, O-Desmethyltramadol, formaldehyde.
CYP3A4 controls production of formaldehyde [PMID 9586962]; N,N-Didesmethyltramadol, N-Desmethyltramadol.
Each of UGT1A8, UGT2B7 controls production of O-Desmethyltramadol glucuronide; UDP [PMID 8687483, 16258079].
O-Desmethyltramadol reacts with UDP-alpha-D-glucuronic acid.
SLC22A1 controls transport of the chemical O-Desmethyltramadol.

Genes (6): CYP2B6, CYP2D6, CYP3A4, SLC22A1, UGT1A8, UGT2B7
Small molecules (10): (R,R)-tramadol; N,N,O-Tridesmethyltramadol; N,N-Didesmethyltramadol; N,O-Didesmethyltramadol; N-Desmethyltramadol; O-Desmethyltramadol; O-Desmethyltramadol glucuronide; UDP; UDP-alpha-D-glucuronic acid; formaldehyde

Pathway: Tramadol Metabolism Pathway